Enzyme class EC 6.3.3.-: Ligases > Forming carbon-nitrogen bonds > Cyclo-ligases

Members:

- EC 6.3.3.1: phosphoribosylformylglycinamidine cyclo-ligase. 2-formamido-N(1)-(5-O-phospho-beta-D-ribosyl)acetamidine + ATP = 5-amino-1-(5-phospho-beta-D-ribosyl)imidazole + ADP + phosphate + H(+)
- EC 6.3.3.2: 5-formyltetrahydrofolate cyclo-ligase. (6S)-5-formyl-5,6,7,8-tetrahydrofolate + ATP = (6R)-5,10-methenyltetrahydrofolate + ADP + phosphate
- EC 6.3.3.3: dethiobiotin synthase. (7R,8S)-7,8-diammoniononanoate + CO2 + ATP = (4R,5S)-dethiobiotin + ADP + phosphate + 3 H(+)
- EC 6.3.3.4: (carboxyethyl)arginine beta-lactam-synthase. N(2)-(2-carboxyethyl)-L-arginine + ATP = deoxyamidinoproclavaminate + AMP + diphosphate + H(+)
- EC 6.3.3.5: O-ureido-D-serine cyclo-ligase. O-ureido-D-serine + ATP + H2O + H(+) = D-cycloserine + NH4(+) + ADP + CO2 + phosphate
- EC 6.3.3.6: carbapenam-3-carboxylate synthase. (2S,5S)-5-carboxymethylproline + ATP = (3S,5S)-carbapenam-3-caboxylate + AMP + diphosphate + H(+)
- EC 6.3.3.7: Ni-sirohydrochlorin a,c-diamide reductive cyclase. Ni-sirohydrochlorin a,c-diamide + 3 AH2 + ATP + H2O = 15,17(3)-seco-F430-17(3)-acid + 3 A + ADP + phosphate
